Pathway figure: Simplified overview of the HCV life cycle and sites of direct acting antiviral therapies
Paper: For patients with rheumatic disease and hepatitis C infection: the end of interferon. Leonard H Calabrese, et al. RMD Open. 2015;1(1):e000008. PMC4613164, F1

Caption: Simplified overview of the HCV life cycle and sites of direct acting antiviral therapies. HCV binds to one of several putative cell surface receptors and is internalised. Once inside the hepatocyte, the HCV genome is translated to produce a single large protein of around 3011 amino acids. The polyprotein is then proteolytically processed by proteases of viral and host origin to produce three structural and NS proteins. The NS proteins then recruit the viral genome into an RNA replication complex that is associated with rearranged cytoplasmic membranes. RNA replication takes places via the viral RNA-dependent RNA polymerase NS5B, which produces a negative strand RNA intermediate. The negative strand RNA then serves as a template for the production of new positive strand viral genomes. The NS5A protein is part of the cytoplasmic replication complex but has no enzymatic activity and although its function remains unclear it is critical to the viral lifecycle. New virus particles are thought to bud into the secretory pathway and are released at the cell surface. Inset: Proteins encoded by the HCV genome. The genome carries a long ORF encoding a polyprotein of 3010 amino acids. Translation of the ORF is directed via flankin NTR regions, which serve as robosomal entry sites. The HCV polyprotein is cleaved by viral-derived and host-derived proteases into structural and NS proteins. The putative functions of the cleavage products are shown. DAA, direct-acting antiviral; IFN, interferon; HCV, hepatitis C virus; NS, non-structural; ORF, open reading frame; NTR, non-translated.
